Gluconeogenesis in Tolumonas auensis (strain DSM 9187 / NBRC 110442 / TA 4)

Class: Carbohydrate biosynthesis

Member: Glucose-6-phosphate isomerase, gene pgi (Tola_0281), UniProt C4L8P1, EC 5.3.1.9
  alpha-D-glucose 6-phosphate = beta-D-fructose 6-phosphate [RHEA:11816]
  Location: Cytoplasm
  Evidence for the pathway: by sequence model
